Reaction catalysed:
- D-mannitol 1-phosphate + H2O = D-mannitol + phosphate
Rhea reactions: D-mannitol 1-phosphate + H2O = D-mannitol + phosphate (RHEA:19537)
Cofactors recorded on its proteins: Mg(2+) (3), Mn(2+) (3), Co(2+) (3), Zn(2+) (2)

Swiss-Prot proteins (4 in 3 organisms):
- Eimeria tenella (Coccidian parasite): O43980
- Escherichia coli (strain K12): hxpA (P77625), hxpB (P77247)
- Escherichia coli O157:H7: hxpB (Q7ADF8)

This is EC 3.1.3.22, mannitol-1-phosphatase.
Class: Hydrolases (EC 3.-.-.-) > Acting on ester bonds (EC 3.1.-.-) > Phosphoric monoester hydrolases (EC 3.1.3.-)
